Equation: 4-O-[1-D-ribitylphospho-(2R)-1-glycerylphospho]-N-acetyl-beta-D-mannosaminyl-(1->4)-N-acetyl-alpha-D-glucosaminyl di-trans,octa-cis-undecaprenyl diphosphate + n CDP-L-ribitol = 4-O-[(D-ribitylphospho)(n)-D-ribitylphospho-(2R)-glycerylphospho]-N-acetyl-beta-D-mannosaminyl-(1->4)-N-acetyl-alpha-D-glucosaminyl di-trans,octa-cis-undecaprenyl diphosphate + n CMP + n H(+)
Participants:
- 4-O-[1-D-ribitylphospho-(2R)-1-glycerylphospho]-N-acetyl-beta-D-mannosaminyl-(1->4)-N-acetyl-alpha-D-glucosaminyl di-trans,octa-cis-undecaprenyl diphosphate [4-O-[1-D-ribitylphosphonato-(2R)-1-glycerylphosphonato]-N-acetyl-β-D-mannosaminyl-(1→4)-N-acetyl-α-D-glucosaminyl ditrans,octacis-undecaprenyl diphosphate(4−)]: CHEBI:133892; formula C79H132N2O29P4, charge -4; SMILES CC(=O)N[C@H]1[C@@H](OP(=O)([O-])OP(=O)([O-])OC/C=C(/C)CC/C=C(/C)CC/C=C(/C)CC/C=C(/C)CC/C=C(/C)CC/C=C(/C)CC/C=C(/C)CC/C=C(/C)CC/C=C(\C)CC/C=C(\C)CCC=C(C)C)O[C@H](CO)[C@@H](O[C@@H]2O[C@H](CO)[C@@H](OP(=O)([O-])OC[C@H](O)COP(=O)([O-])OC[C@@H](O)[C@@H](O)[C@@H](O)CO)[C@H](O)[C@H]2NC(C)=O)[C@@H]1O
- n x CDP-L-ribitol [CDP-ribitol(2−)]: CHEBI:57608; formula C14H23N3O15P2, charge -2; SMILES Nc1ccn([C@@H]2O[C@H](COP(=O)([O-])OP(=O)([O-])OC[C@@H](O)[C@@H](O)[C@@H](O)CO)[C@@H](O)[C@H]2O)c(=O)n1
- 4-O-[(D-ribitylphospho)(n)-D-ribitylphospho-(2R)-glycerylphospho]-N-acetyl-beta-D-mannosaminyl-(1->4)-N-acetyl-alpha-D-glucosaminyl di-trans,octa-cis-undecaprenyl diphosphate: POLYMER:12833; formula C79H132N2O29P4(C5H10O7P)n, charge (-4)(-1)n; polymer of CHEBI:133894
- n x CMP [cytidine 5'-monophosphate(2−)]: CHEBI:60377; formula C9H12N3O8P, charge -2; SMILES Nc1ccn([C@@H]2O[C@H](COP(=O)([O-])[O-])[C@@H](O)[C@H]2O)c(=O)n1
- n x H(+) [hydron]: CHEBI:15378; formula H, charge 1; SMILES [H+]
Status: approved, chemically balanced.

Enzymes curated in Swiss-Prot (1 proteins, 1 organisms):
- Bacillus spizizenii (strain ATCC 23059 / NRRL B-14472 / W23) (Bacillus subtilis subsp. spizizenii): tarL (Q8RKJ2; experimental; PMID:21035733)

Literature: PMID:21035733

Enzyme classification: EC 2.7.8.47, teichoic acid ribitol-phosphate polymerase
Cross-references: MetaCyc RXN-18016; KEGG R11614
Rhea entry RHEA:44668.
